# 5-methyltetrahydropteroyltriglutamate--homocysteine methyltransferase (MET6, YER091C, UniProt P05694); also called Cobalamin-independent methionine synthase, Delta-P8 protein, Methionine synthase, vitamin-B12 independent isozyme

Organism: Saccharomyces cerevisiae S288C
EC: 2.1.1.14
General function: Involved in 5-methyltetrahydropteroyltriglutamate-homocysteine S-methyltransferase activity
Specific function: Catalyzes the transfer of a methyl group from 5- methyltetrahydrofolate to homocysteine resulting in methionine formation

## Pathways
Methionine metabolism and salvage (PW002384); Selenocompound metabolism (PW002472); Cysteine and methionine metabolism (ec00270); Selenocompound metabolism (ec00450)

## Metabolites
Tetrahydropteroyltri-L-glutamate; 5-Methyltetrahydrofolic acid; L-Methionine; 5-Methyltetrahydropteroyltri-L-glutamate; Homocysteine; 5,6,7,8-Tetrahydrofolic acid; 5-Methyltetrahydropteroyltri-L-glutamic acid; Tetrahydropteroyltri-L-glutamic acid; L-Homocysteine; hydron; Selenomethionine; Selenohomocysteine

## Gene Ontology
Function: S-methyltransferase activity; transferase activity, transferring one-carbon groups; 5-methyltetrahydropteroyltriglutamate-homocysteine S-methyltransferase activity; methyltransferase activity; binding; ion binding; cation binding; metal ion binding; transition metal ion binding; zinc ion binding; catalytic activity; transferase activity
Process: cellular metabolic process; cellular amino acid and derivative metabolic process; cellular amino acid metabolic process; cellular amino acid biosynthetic process; sulfur amino acid metabolic process; sulfur amino acid biosynthetic process; methionine biosynthetic process; metabolic process

## References
PMID 9169868, PMID 7483834, PMID 7895733, PMID 8935650, PMID 14562106, PMID 17330950, PMID 18407956